Causal activity model. Organism: Homo sapiens.

1. olfactory receptor activity, enabled by OR4C12 [GO_REF:0000024]
   input: GNAS [PMID 40157529]
   occurs in: plasma membrane [GO_REF:0000024]
   part of: positive regulation of insulin secretion involved in cellular response to glucose stimulus [GO_REF:0000024]
   small-molecule activator (+): (-)-carvone (located in extracellular region)
   directly positively regulates (+) step 2 (GNAS G protein activity) [GO_REF:0000024]

2. G protein activity, enabled by GNAS [PMID 17110384]
   occurs in: cytoplasmic side of plasma membrane [PMID 12135370]
   part of: adenylate cyclase-activating G protein-coupled receptor signaling pathway [PMID 17110384]
Other statements:
- extracellular region

Gene products: GNAS, OR4C12

Model: R-carvone-OR4C12 receptor pair (Human)